Category: ATRIOVENTRICULAR CANAL DEFECT
Organism: Homo sapiens
Source: DisGeNet, disease

Members (3):
- GATA4, GATA6, GJA1